Caption: Scheme of the cell wall biosynthetic pathway and its inhibition by bacitracin. The lipid II cycle of cell wall biosynthesis is responsible for the translocation of PG precursors across the cytoplasmic membrane and represents the rate-limiting step in this process. The cytoplasmic production of UDP-MurNAc-pentapeptide (M) from UDP-GlcNAc (G) is catalyzed by the MurA to -F ligases. Subsequently, at the internal leaflet of the cytoplasmic membrane the translocase MraY and the transferase MurG sequentially attach UDP-MurNAc-pentapeptide and UDP-GlcNAc to the lipid carrier undecaprenyl phosphate (UP), giving rise to the lipid I and lipid II intermediates, respectively. Various flippases translocate lipid II to the outer leaflet of the cytoplasmic membrane, where penicillin-binding proteins (PBPs) incorporate the subunits into the growing PG layer. In order to recycle the resulting pyrophosphorylated state of the lipid carrier (UPP), dephosphorylation by UPP phosphatases (UppPs), including BcrC, yield the initial substrate UP for another round of PG subunit transport. Lipid carrier recycling requires flipping of UP to the internal leaflet by a yet-unknown mechanism. Finally, dilution of lipid carriers is counterbalanced by cytoplasmic synthesis of UPP, which involves the isoprenoid biosynthesis pathway with the undecaprenyl pyrophosphate synthetase UppS catalyzing the last committed step. Like for UP flipping, the required mechanism to present UPP to the externally acting phosphatases is unknown. Bacitracin inhibits the lipid II cycle by binding to UPP, thereby preventing UPP dephosphorylation and progression of the cycle.
Paper: From Modules to Networks: a Systems-Level Analysis of the Bacitracin Stress Response in Bacillus subtilis. Hannah Piepenbreier, et al. mSystems. 2020 Jan-Feb;5(1):e00687-19. PMC7002115, F1
Pathway figure: Scheme of the cell wall biosynthetic pathway and its inhibition by bacitracin
